# NtcA regulon

Organism: Gloeobacter violaceus PCC 7421
Source: RegPrecise 3
Regulator type: Transcription factor
Regulation mode: activator
Size: 6 genes in 6 operons
Method: comparative genomics reconstruction; positions are relative to the first gene's start codon

Regulated operons:
- glnA. Site: CGTATCTCAGACTACA at -116 (score 4). Genes: glnA (gvip146): glutamine synthetase, type I.
- nirA. Site: TGTATCTGGGGTTACG at -146 (score 4). Genes: nirA (gvip212): Nitrite reductase, ferredoxin dependent.
- ntcA. Site: AGTAGTCCCTAATACA at -77 (score 3.9). Genes: ntcA (gvip454): Global nitrogen transcription regulator, Crp family.
- ntcB. Site: CGTAACCCCAGATACA at -46 (score 4). Genes: ntcB (gvip213): Nitrogen assimilation transcriptional activator, LysR family.
- fur. Site: TGTAACAAATTGTAGA at -116 (score 3.9). Genes: fur (glr3304): Ferric uptake regulator, Fur family.
- trxA. Site: TGTATCTAGAACTAGC at -379 (score 3.6). Genes: trxA (gll0880): Thioredoxin-1.

Biological process: Nitrogen assimilation
Effector: 2-oxoglutarate
Regulator family: CRP
Regulator locus tag: gvip454
Regulog: NtcA - Cyanobacteria
